Possible Homo sapiens genes, matched automatically to the figure's text: PSC, TGFB1, TGFB2, TGFB3, PIK3CA, PIK3CB, PIK3CD, PIK3CG, PIK3R3, PIK3R4, PIK3R5, PIK3R6, PIK3R1, PIK3R2, AKT1, AKT2, AKT3, EPHB2, MAPK1, MAPK3, FOXO1

Caption: The Mechanism Diagram of the Article (by Figdraw). The schematic model illustrated the underlying mechanism by which SA induced the apoptosis of PSCs, inhibited the activation of PSCs and panreatic fibrosis. The figure visually showed the key molecular events and pathways involved in SA-induced apoptosis
Paper: Sodium aescinate promotes apoptosis of pancreatic stellate cells and alleviates pancreatic fibrosis by inhibiting the PI3K/Akt/FOXO1 signaling pathways. Qing-Yun Wang, et al. Front Pharmacol. 2025;16(NA). PMC12052937, F6
Pathway figure: Mechanism Diagram of the Article (by Figdraw)
